methylbutenol biosynthesis

Organisms with evidence: Pinus sabiniana
Source: MetaCyc

Reaction steps:
1. prenyl diphosphate + H2O => isoprenyl alcohol + diphosphate (RXN-12646)
   enzyme: methylbutenol synthase, gene not recorded
   enzyme: 2-methyl-3-buten-2-ol synthase [Pinus sabiniana], encoded by Tps-MBO1 (F5CJS6)

Genes (1): Tps-MBO1

Identifier: PWY-6913
Pathway class: Hemiterpene Biosynthesis
Expected taxonomic range: Coniferales
Expected taxonomic range: Pinidae
